SPO23 (SGD:S000000454)
Organism: Saccharomyces cerevisiae S288C
Type: Gene Ontology causal activity model

Annotated activities:
- SPO23 acts in meiotic cell cycle [PMID 17179081]
- SPO23 has no recorded molecular function [GO_REF:0000015]
Other statements:
- SPO23 has no recorded location [GO_REF:0000015]